Phenylalanine, tyrosine and tryptophan biosynthesis in an organism that the file does not name
Subsystem of Published model iCR744, a genome-scale metabolic model of an organism that the file does not name. It holds 1 reaction and 1 gene.
The model file names no subsystems; reactions are grouped by the subsystem or pathway that their identifiers have in BiGG, VMH, KEGG or MetaCyc, so a group may be only a fragment of its pathway.

1. phosphoribosylanthranilate isomerase (PRAI), EC 5.3.1.24
   pran ⇌ 2cpr5p  (cytoplasm)
   Genes: Rfer_1789